DGKH (Homo sapiens): relations recorded in Recon X
The pairs below are inferred automatically from reactions and complexes. Any citations are for those, not for the pair itself.

DGKH catalyses a step that follows the step catalysed by AGPAT1; AGPAT2; AGPAT4; AGPAT5; GPAT4; LPL [PMID 1969408]; MOGAT1; MOGAT2; PLCB3 [PMID 1333955, 1374290, 1376928, 1599430, 1644792, 1705565 and 40 more]; PLCB4 [PMID 1333955, 1644792, 2167438, 2175712, 2550068, 2841328 and 32 more]; PLCD1 [PMID 1333955, 1644792, 2167438, 2175712, 2550068, 2841328 and 33 more]; PLCD3 [PMID 1333955, 1644792, 2167438, 2175712, 2550068, 2841328 and 32 more]; PLCD4 [PMID 1644792, 2167438, 7607669, 7612006, 7633416, 7789993 and 16 more]; PLCE1 [PMID 1333955, 1644792, 2167438, 2175712, 2550068, 2841328 and 32 more]; PLCG1 [PMID 1333955, 1644792, 2167438, 2175712, 2550068, 2841328 and 32 more]; PLCG2 [PMID 1333955, 1374290, 1376928, 1599430, 1644792, 1705565 and 41 more]; PLCH1 [PMID 1333955, 1644792, 2167438, 2175712, 2550068, 2841328 and 32 more]; PLCH2 [PMID 1333955, 1644792, 2167438, 2175712, 2550068, 2841328 and 32 more]; PLCL1 [PMID 1644792, 2167438, 7607669, 7612006, 7633416, 7789993 and 16 more]; PLCXD2 [PMID 1644792, 2167438, 7607669, 7612006, 7633416, 7789993 and 16 more]; PLCZ1 [PMID 1333955, 1644792, 2167438, 2175712, 2550068, 2841328 and 32 more]; PLD2 [PMID 3135804, 9395408, 9582313, 11182251]; SGMS1 [PMID 14685263, 17449912].
DGKH catalyses a step that precedes the step catalysed by CDS1 [PMID 9115637]; CEPT1; CHPT1; DGAT1 [PMID 11481335]; DGAT2 [PMID 11481335]; LPL [PMID 1969408]; PLD2 [PMID 3135804, 11182251]; SELENOI.
DGKH controls consumption of diglyceride; phosphatidate(2-).
DGKH controls production of diglyceride; phosphatidate(2-).